Pathway figure: Summary of proanthocyanidin biosynthetic gene transcript and metabolite accumulations in SD and RD pinto bean seed coats
Paper: Slow darkening of pinto bean seed coat is associated with significant metabolite and transcript differences related to proanthocyanidin biosynthesis. Kishor Duwadi, et al. BMC Genomics. 2018;19:260. PMC5903001, F8

Caption: Summary of proanthocyanidin biosynthetic gene transcript and metabolite accumulations in SD and RD pinto bean seed coats. Transcripts down regulated in SD pinto bean 1533–15 compared to RD CDC Pintium are highlighted in purple. Reduced accumulations of metabolites in 1533–15 compared to CDC Pintium are shown in orange highlight. Full name of pathway enzymes are in Fig.
